Differential Transcriptomic Profiles Following Stimulation with Lipopolysaccharide in Intestinal Organoids from Dogs with Inflammatory Bowel Disease and Intestinal Mast Cell Tumor
Differential Transcriptomic Profiles Following Stimulation with Lipopolysaccharide in Intestinal Organoids from Dogs with Inflammatory Bowel Disease and Intestinal Mast Cell Tumor. Dipak Kumar Sahoo, et al. Cancers (Basel). 2022 Jul;14(14):3525. PMC9322748, F11

The association of several metabolic pathway genes in the IBD intestinal organoids and tumor enteroids. The figure was created with BioRender.com.

Possible Homo sapiens genes, matched automatically to the figure's text: ANPEP, BAAT, GPX1, BACE2
Possible Mus musculus genes, matched automatically to the figure's text: Anpep, Baat, Gpx1, Bace2
